7,8-H2pterin-6-ylmethyl-l-(4-aminophenyl)-1-deoxy-D-ribitol (cpd22807) in ModelSEED biochemistry

formula C20H28N6O5, charge 0, mass 402.0; SMILES C[C@@H]1Nc2[nH]c(=N)[nH]c(=O)c2N=C1[C@@H](C)Nc1ccc(C[C@H](O)[C@H](O)[C@H](O)CO)cc1; InChIKey DRRFDRHVSLHJGW-LBCWATLXSA-N

Synonyms: [1-(2-amino-7-methyl-4-oxo-7,8-dihydro-3H-pteridin-6-yl)]ethyl-(4-aminophenyl)-1-deoxy-D-ribitol

MetaCyc CPD-10768

Formed in:
- H2O + 7,8-H2pterin-6-ylmethyl-l-(4-aminophenyl)-1-deoxy-D-ribitol 5'-phosphate => Phosphate + 7,8-H2pterin-6-ylmethyl-l-(4-aminophenyl)-1-deoxy-D-ribitol (rxn20802)
Consumed in:
- PRPP + 7,8-H2pterin-6-ylmethyl-l-(4-aminophenyl)-1-deoxy-D-ribitol <=> PPi + 7,8-H2pterin-6-ylmethyl-l-(4-aminophenyl)-1-deoxy-5-[1-alpha -D- ribofuranosyl 5-phosphate]-D-ribitol (rxn20803, EC 2.4.2.-)